YwrC regulon
Bacillus pumilus SAFR-032, RegPrecise 3

Biological process: Metal homeostasis
Regulator family: AsnC
Regulator locus tag: BPUM_3273
Regulog: YwrC - Bacillales
Regulator type: Transcription factor
Size: 3 genes in 1 operons
Method: comparative genomics reconstruction; positions are relative to the first gene's start codon

Regulated operons:
Operon ywrC-ywrB-ywrA
  Site: ATTCATTTCGTTA at -50 (score 5.1)
  ywrC (BPUM_3273): Transcriptional regulator, AsnC family
  ywrB (BPUM_3274): Chromate transporter family protein
  ywrA (BPUM_3275): Chromate transporter family protein
